A compound

Properties
- Formula: C26H21N3O9S2
- Exact mass: 583.0719
- Mol weight: 583.59

Reactions
- this compound + Oxygen <=> Oxidized Watasenia luciferin + hn + CO2 (R04078, EC 1.13.12.8)

The compound described above: Watasenia luciferin
KEGG compound C02894

Cross-references
- PubChem: 5823
- ChEBI: 17675
- NIKKAJI: J2.393.556B
